Organism: Shewanella sediminis HAW-EB3
Source: RegPrecise 3
Regulator type: Transcription factor
Regulation mode: activator (repressor)
Size: 3 genes in 1 operons
Method: comparative genomics reconstruction; positions are relative to the first gene's start codon

Regulated operons:
- lldE-lldF-lldG. Site: TAAATTAGCACTACTTATTAT at -149 (score 6.1). Genes: lldE (Ssed_3924): Predicted L-lactate dehydrogenase, Fe-S oxidoreductase subunit YkgE; lldF (Ssed_3923): Predicted L-lactate dehydrogenase, Iron-sulfur cluster-binding subunit YkgF; lldG (Ssed_3922): Predicted L-lactate dehydrogenase, hypothetical protein subunit SO1518.

Regulon: LldR regulon
Biological process: Lactate utilization
Effector: L-lactate
Regulator family: LysR
Regulator locus tag: Ssed_3921
Regulog: LldR - Shewanellaceae
